OptFlux repository model iLB1027: NAD Metabolism
Organism: an organism that the file does not name
1 reaction and 1 gene.
The model file names no subsystems; reactions are grouped by the subsystem or pathway that their identifiers have in BiGG, VMH, KEGG or MetaCyc, so a group may be only a fragment of its pathway.

1. Deaminido NAD diphosphatase, EC 3.6.1.22, 3.6.1.9
   Deamino-NAD+ + H2O => 2 H+ + AMP + Nicotinate D-ribonucleotide  (cytoplasm)
   Genes: G_309267